Subunit: TPSAB1
Organism: Homo sapiens

Complexes listed under this subunit:
- Tryptase alpha/beta-1 complex: TPSAB1 x4 [ComplexPortal, PDB; PMID 16414069, 18854315, 12162961, 15567416, 14755292, 19748655, 18039527; PDB:4mpu, PDB:5f03, PDB:5wi6, PDB:2f9o, PDB:4a6l, PDB:4mpx, PDB:8vgi, PDB:6p0p]